Organism: Rattus norvegicus
Source: PhosphoSitePlus regulatory sites

Modified sites with a known effect (2):
- S236 phosphorylation: GAKLRKVsKEEASGG | process: cell adhesion, inhibited; signaling pathway regulation | PMID 33772737; 34475824
- T274 phosphorylation: LARRRKAtQVGEKPP | process: cytoskeletal reorganization; cell motility, inhibited | PMID 23203966

Protein: Vasp (vasodilator-stimulated phosphoprotein)
Protein type: Cytoskeletal; Motility/polarity/chemotaxis
UniProt: B5DEX4
